Lipopolysaccharide biosynthesis in Rickettsia rickettsii (strain Sheila Smith)

Class: Bacterial outer membrane biogenesis

Member: 2-dehydro-3-deoxyphosphooctonate aldolase, gene kdsA (A1G_00560), UniProt A8GQM3, EC 2.5.1.55
  D-arabinose 5-phosphate + phosphoenolpyruvate + H2O = 3-deoxy-alpha-D-manno-2-octulosonate-8-phosphate + phosphate [RHEA:14053]
  Location: Cytoplasm
  Evidence for the pathway: by sequence model
Member: 3-deoxy-manno-octulosonate cytidylyltransferase, gene kdsB (A1G_02975), UniProt A8GRV7, EC 2.7.7.38
  3-deoxy-alpha-D-manno-oct-2-ulosonate + CTP = CMP-3-deoxy-beta-D-manno-octulosonate + diphosphate [RHEA:23448]
  Location: Cytoplasm
  Evidence for the pathway: by sequence model
